iCN718: Fatty acid biosynthesis     (pentadecenoic acid; c15:1)
Organism: Acinetobacter baumannii AYE
1 reaction and 8 genes.

1. PENEACP
   6 Malonyl-[acyl-carrier protein] + 11 NADPH + Propanoyl-ACP -> 6 Acyl carrier protein + 6 CO2 + 11 NADP+ + Pentadecenoyl-ACP  (cytosol)
   Genes: ABAYE_RS07935 or ABAYE_RS08850 or ABAYE_RS11380 or (ABAYE_RS14915 and ABAYE_RS16180 and ABAYE_RS14690 and ABAYE_RS12850 and ABAYE_RS08270)